Possible Homo sapiens genes, matched automatically to the figure's text: CTRL, PDK4, PDC, HMGCR
Possible Mus musculus genes, matched automatically to the figure's text: Ctrl, Pdk4, Pdc, fa, Hmgcr

Caption: The models of Melatonin and DADA effects on FA synthesis during remyelination. (A) In physiological conditions, citrate is produced from imported glucose or pyruvate and from imported NAA into the oligodendrocyte to be utilized as a substrate for FA synthesis required from myelination. Proper function of PDC warranty the synthesis of this citrate. (B) During EAE, PDC function remains intact, which is involved in pyruvate conversion into citrate. The other precursor of citrate, NAA, shows significant reduction, which is suggested to reduce the citrate level, which might slow down FA synthesis and subsequently the remyelination in EAE mice. (C) Melatonin therapy recovers the reduced level of NAA in EAE mice in order to increase the citrate levels required for FA synthesis. On the other hand, melatonin increases PDK4 expression which acts as an inhibitor of PDC, leading to suppression of citrate synthesis. However, the oligodendrocyte still imports the NAA from axons or any other unknown sources to have enough citrate for FA synthesis. (D) Since PDC inhibition by melatonin could be considered as a side effect of melatonin therapy, DADA administered in combination with melatonin would suppress the function of PDK4 and rescue the PDC from inhibiting PDK4 function. This leads to the recovery of citrate synthesis by the PDC-dependent pathway, while NAA, another source of citrate, is already high due to melatonin, resulting together into the fast formation of sufficient sources for FA synthesis in remyelination. Yellow arrow shows reduction, green arrow shows increase, red arrow shows conversions; blue rectangle shows the enzymes, Pyr, pyruvate; FA, Fatty acid; PDK-4, pyruvate dehydrogenase kinase-4; PDC, pyruvate dehydrogenase complex;, Ac-CoA, acetyl-CoA; HMGCR, 3-hydroxy3-methylglutaryl-coenzyme-A reductase; TCA, tricarboxylic acid cycle; NAA, N-acetylaspartate.
Paper: PDK4 Inhibition Ameliorates Melatonin Therapy by Modulating Cerebral Metabolism and Remyelination in an EAE Demyelinating Mouse Model of Multiple Sclerosis. Majid Ghareghani, et al. Front Immunol. 2022;13:862316. PMC8959827, F8
Pathway figure: PDK4 Inhibition Ameliorates Melatonin Therapy by Modulating Cerebral Metabolism and Remyelination in an EAE Demyelinating Mouse Model of Multiple Sclerosis
